Relations of Homo sapiens RPL10AP3 in Comparative Toxicogenomics Database, through Pathway Commons

RPL10AP3 is affected by carcinogenic agent [PMID 22269147]; mutagen [PMID 22269147].